MNXR112386: 2'-N-acetylparomamine hydrolase (acetate-forming)

Reaction: paromamine + acetate = 2'-N-acetylparomamine + H2O
Mass and charge balanced.
Compounds:
- paromamine (MNXM12586; chebi:65015), C12H28N3O7, charge 3, SMILES [NH3+][C@H]1[C@@H](O[C@H]2[C@H](O)[C@@H](O)[C@H]([NH3+])C[C@@H]2[NH3+])O[C@H](CO)[C@@H](O)[C@@H]1O
- acetate (MNXM26; chebi:30089), C2H3O2, charge -1, SMILES CC(=O)[O-]
- 2'-N-acetylparomamine (MNXM9740; chebi:65010), C14H29N3O8, charge 2, SMILES CC(=O)N[C@H]1[C@@H](O[C@H]2[C@H](O)[C@@H](O)[C@H]([NH3+])C[C@@H]2[NH3+])O[C@H](CO)[C@@H](O)[C@@H]1O
- H2O (WATER; mnx:WATER), H2O, charge 0, SMILES [H]O[H]
EC numbers: 3.5.1.-; 3.5.1.112 (2'-N-acetylparomamine deacetylase)

The same reaction in each source database:
- KEGG R08895 (2'-N-acetylparomamine hydrolase (acetate-forming)): 2'-N-Acetylparomamine + H2O <=> Paromamine + Acetate
- MetaCyc RXN-13123: 2'-N-acetylparomamine + H2O => paromamine + acetate
- Rhea 34031: 2'-N-acetylparomamine + H2O = paromamine + acetate
- ModelSEED rxn15849 (2'-N-acetylparomamine acetylhydrolase; 2'-N-acetylparomamine amidohydrolase; 2'-N-acetylparomamine deacetylase; 2'-N-acetylparomamine hydrolase (acetate-forming); R08895; paromanine synthase): H2O + 2'-N-Acetylparomamine = Acetate + Paromamine
